Organism: Plasmodium falciparum 3D7
Source: Malaria Parasite Metabolic Pathways (MPMP)

Proteins in the map:
- 14-3-3: PF3D7_0818200 (14-3-3 protein); PF3D7_1362100 (14-3-3 protein); PF3D7_1422900 (14-3-3 protein, putative)
- BRD2 Bromodomain 1: PF3D7_1475600 (bromodomain protein 4, putative, bdp4)
- BRD2 Bromodomain 2: PF3D7_1033700 (bromodomain protein 2)
- BRDT Bromodomain 1: PF3D7_1212900 (bromodomain protein 2, putative)
- DPF3b PHD1 (EC 3.5.1.98): PF3D7_0925700 (histone deacetylase 1)
- DPF3b PHD2 (EC 2.1.1.43): PF3D7_0629700 (SET domain protein, putative)
- Histone H3: PF3D7_0610400 (histone H3); PF3D7_1333700 (histone H3-like centromeric protein CSE4)
- Histone H4: PF3D7_1105000 (histone H4)

Pathway name: Acetylation recognition by the bromodomain and other modules

Category: Genetic Information Processing > Histones and their modifications
